RHEA:48412: a globoside IV3GalNAc-Gb4Cer + H2O = a globoside Gb4Cer + N-acetyl-alpha-D-galactosamine

Left side:
- a globoside IV3GalNAc-Gb4Cer [α-D-GalNAc-(1→3)-β-D-GalNAc-(1→3)-α-D-Gal-(1→4)-β-D-Gal-(1→4)-β-D-Glc-(1↔1')-Cer]: CHEBI:90400; formula C38H63N3O28R2, charge 0; SMILES *C(=O)N[C@@H](CO[C@@H]1O[C@H](CO)[C@@H](O[C@@H]2O[C@H](CO)[C@H](O[C@H]3O[C@H](CO)[C@H](O)[C@H](O[C@@H]4O[C@H](CO)[C@H](O)[C@H](O[C@H]5O[C@H](CO)[C@H](O)[C@H](O)[C@H]5NC(C)=O)[C@H]4NC(C)=O)[C@H]3O)[C@H](O)[C@H]2O)[C@H](O)[C@H]1O)[C@@H](*)O
- H2O [water]: CHEBI:15377; formula H2O, charge 0; SMILES O
Right side:
- a globoside Gb4Cer [N-acetyl-β-D-galactosaminyl-(1→3)-α-D-galactosyl-(1→4)-β-D-galactosyl-(1→4)-β-D-glucosyl-(1↔1')-ceramide]: CHEBI:88167; formula C30H50N2O23R2, charge 0; SMILES *C(=O)N[C@@H](CO[C@@H]1O[C@H](CO)[C@@H](O[C@@H]2O[C@H](CO)[C@H](O[C@H]3O[C@H](CO)[C@H](O)[C@H](O[C@@H]4O[C@H](CO)[C@H](O)[C@H](O)[C@H]4NC(C)=O)[C@H]3O)[C@H](O)[C@H]2O)[C@H](O)[C@H]1O)[C@@H](*)O
- N-acetyl-alpha-D-galactosamine [N-acetyl-α-D-galactosamine]: CHEBI:40356; formula C8H15NO6, charge 0; SMILES CC(=O)N[C@@H]1[C@@H](O)[C@@H](O)[C@@H](CO)O[C@@H]1O
Reaction SMILES (left to right): *C(=O)N[C@@H](CO[C@@H]1O[C@H](CO)[C@@H](O[C@@H]2O[C@H](CO)[C@H](O[C@H]3O[C@H](CO)[C@H](O)[C@H](O[C@@H]4O[C@H](CO)[C@H](O)[C@H](O[C@H]5O[C@H](CO)[C@H](O)[C@H](O)[C@H]5NC(C)=O)[C@H]4NC(C)=O)[C@H]3O)[C@H](O)[C@H]2O)[C@H](O)[C@H]1O)[C@@H](*)O.[H]O[H]>>*C(=O)N[C@@H](CO[C@@H]1O[C@H](CO)[C@@H](O[C@@H]2O[C@H](CO)[C@H](O[C@H]3O[C@H](CO)[C@H](O)[C@H](O[C@@H]4O[C@H](CO)[C@H](O)[C@H](O)[C@H]4NC(C)=O)[C@H]3O)[C@H](O)[C@H]2O)[C@H](O)[C@H]1O)[C@@H](*)O.CC(=O)N[C@@H]1[C@@H](O)[C@@H](O)[C@@H](CO)O[C@@H]1O
Status: approved, chemically balanced.
General form of 1 reaction(s):
- a globoside Forssman (d18:1(4E)) + H2O = a globoside Gb4Cer (d18:1(4E)) + N-acetyl-alpha-D-galactosamine (RHEA:86907)

Enzymes curated in Swiss-Prot (6 proteins, 6 organisms):
- Homo sapiens (Human): NAGA, Alpha-N-acetylgalactosaminidase (P17050; physiological direction left-to-right; experimental; PMID:1418679)
- Bos indicus (Zebu): NAGA, Alpha-N-acetylgalactosaminidase (P83127; physiological direction left-to-right; by similarity)
- Bos taurus (Bovine): NAGA, Alpha-N-acetylgalactosaminidase (Q58DH9; physiological direction left-to-right; by similarity)
- Gallus gallus (Chicken): NAGA, Alpha-N-acetylgalactosaminidase (Q90744; physiological direction left-to-right; by similarity)
- Mus musculus (Mouse): Naga, Alpha-N-acetylgalactosaminidase (Q9QWR8; physiological direction left-to-right; by similarity)
- Rattus norvegicus (Rat): Naga, Alpha-N-acetylgalactosaminidase (Q66H12; physiological direction left-to-right; by similarity)

Literature: PMID:1418679
